Pathway figure: Proposed mechanism for type III PKS reactions
Paper: Structural Basis for Cyclization Specificity of Two Azotobacter Type III Polyketide Synthases. Ryutaro Satou, et al. J Biol Chem. 2013 Nov 22;288(47):34146-34157. PMC3837156, FIGURE 1
Automatic matches of the figure's words to Homo sapiens gene names (unchecked): STS, SLURP1

Caption: Proposed mechanism for type III PKS reactions. A, phenolic lipid synthesis by two type III PKSs in A. vinelandii. Alkylpyrone formation via an enzyme-bound linear intermediate is depicted, but alkylpyrone can also be formed from the linear intermediate that is released from the enzyme. Two pathways have been suggested for the synthesis of alkylresorcinol by ArsB. In the “hydrolysis first” pathway, aldol cyclization occurs in parallel to decarboxylation (, ). In contrast, during the “aldol condensation first” pathway, the cyclization is followed by sequential β-keto decarboxylation and dehydration or by coupled decarboxylation/dehydration (). B, alkylresorcylic acid synthesis by type III PKSs, including ORAS.
